MNXR173612: menth-8-ene-1,2-diol:NAD+ oxidoreductase

Reaction: NADH + H(+) + (1R,4S)-1-hydroxylimonen-2-one = (1S,2S,4R)-limonene-1,2-diol + NAD(+)
Mass and charge balanced.
EC numbers: 1.1.1.297 (limonene-1,2-diol dehydrogenase)

The same reaction in each source database:
- ModelSEED rxn15867 (menth-8-ene-1,2-diol:NAD+ oxidoreductase; R08919): NAD + Limonene-1,2-diol = NADH + H+ + (1R,4S)-1-Hydroxy-2-oxolimonene
